KNOP1P3 (Homo sapiens): relations recorded in Comparative Toxicogenomics Database

KNOP1P3 is affected by S-(1,2-dichlorovinyl)-L-cysteine [PMID 35811015].